Reaction: 9,10-Dihydroxybenzo[a]pyrene (MNXM10462) + NADH (MNXM10) + H(+) (MNXM1) = Benzo[a]pyrene-cis-9,10-dihydrodiol (MNXM10785) + NAD(+) (MNXM8)
Mass and charge balanced.
Compounds:
- 9,10-Dihydroxybenzo[a]pyrene (MNXM10462; chebi:81629), C20H12O2, charge 0, SMILES OC1=C(O)C2=C(C=C1)C=C1C=CC3=CC=CC4=CC=C2C1=C34
- NADH (MNXM10; chebi:57945), C21H27N7O14P2, charge -2, SMILES NC(=O)C1=CN([C@@H]2O[C@H](COP(=O)([O-])OP(=O)([O-])OC[C@H]3O[C@@H](N4C=NC5=C4N=CN=C5N)[C@H](O)[C@@H]3O)[C@@H](O)[C@H]2O)C=CC1
- H(+) (MNXM1; mnx:PROTON), H, charge 1, SMILES [H+]
- Benzo[a]pyrene-cis-9,10-dihydrodiol (MNXM10785; chebi:81627), C20H14O2, charge 0, SMILES O[C@@H]1C=CC2=C(C3=CC=C4C=CC=C5C=CC(=C2)C3=C54)[C@@H]1O
- NAD(+) (MNXM8; chebi:57540), C21H26N7O14P2, charge -1, SMILES NC(=O)C1=CC=C[N+]([C@@H]2O[C@H](COP(=O)([O-])OP(=O)([O-])OC[C@H]3O[C@@H](N4C=NC5=C4N=CN=C5N)[C@H](O)[C@@H]3O)[C@@H](O)[C@H]2O)=C1

The same reaction in each source database:
- KEGG: Benzo[a]pyrene-cis-9,10-dihydrodiol + NAD+ <=> 9,10-Dihydroxybenzo[a]pyrene + NADH + H+
- ModelSEED: NAD + Benzo[a]pyrene-cis-9,10-dihydrodiol = NADH + H+ + 9,10-Dihydroxybenzo[a]pyrene

Names: R09183; cis-1,2-dihydro-1,2-dihydroxynaphthalene dehydrogenase
EC numbers: 1.3.1.29 (cis-1,2-dihydro-1,2-dihydroxynaphthalene dehydrogenase)
Source identifiers: KEGG R09183, ModelSEED rxn16045
MetaNetX MNXR112620
